Equation: 2 reduced [2Fe-2S]-[ferredoxin] + NADP(+) + H(+) = 2 oxidized [2Fe-2S]-[ferredoxin] + NADPH
Left side:
- 2 x reduced [2Fe-2S]-[ferredoxin]: GENERIC:10001; reactive part [2Fe-2S](1+) (CHEBI:33738)
- NADP(+) [NADP(3−)]: CHEBI:58349; formula C21H25N7O17P3, charge -3; SMILES NC(=O)c1ccc[n+]([C@@H]2O[C@H](COP(=O)([O-])OP(=O)([O-])OC[C@H]3O[C@@H](n4cnc5c(N)ncnc54)[C@H](OP(=O)([O-])[O-])[C@@H]3O)[C@@H](O)[C@H]2O)c1
- H(+) [hydron]: CHEBI:15378; formula H, charge 1; SMILES [H+]
Right side:
- 2 x oxidized [2Fe-2S]-[ferredoxin]: GENERIC:10000; reactive part [2Fe-2S](2+) (CHEBI:33737)
- NADPH [NADPH(4−)]: CHEBI:57783; formula C21H26N7O17P3, charge -4; SMILES NC(=O)C1=CN([C@@H]2O[C@H](COP(=O)([O-])OP(=O)([O-])OC[C@H]3O[C@@H](n4cnc5c(N)ncnc54)[C@H](OP(=O)([O-])[O-])[C@@H]3O)[C@@H](O)[C@H]2O)C=CC1
Reaction SMILES (left to right): S1[Fe]S[Fe+]1.S1[Fe]S[Fe+]1.NC(=O)C1=CC=C[N+]([C@@H]2O[C@H](COP(=O)([O-])OP(=O)([O-])OC[C@H]3O[C@@H](N4C=NC5=C4N=CN=C5N)[C@H](OP(=O)([O-])[O-])[C@@H]3O)[C@@H](O)[C@H]2O)=C1.[H+]>>S1[Fe+]S[Fe+]1.S1[Fe+]S[Fe+]1.NC(=O)C1=CN([C@@H]2O[C@H](COP(=O)([O-])OP(=O)([O-])OC[C@H]3O[C@@H](N4C=NC5=C4N=CN=C5N)[C@H](OP(=O)([O-])[O-])[C@@H]3O)[C@@H](O)[C@H]2O)C=CC1
Status: approved, chemically balanced.

Enzymes curated in Swiss-Prot (272 proteins, 232 organisms):
- Arabidopsis thaliana (Mouse-ear cress): LFNR2 (Q8W493; experimental); LFNR1 (Q9FKW6; experimental); RFNR1 (Q9M0V6); RFNR2 (Q9S9P8)
- Azotobacter vinelandii: fpr (Q44532; experimental; PMID:8034707)
- Bacillus subtilis (strain 168): yumC (O05268; experimental; PMID:15252706); ycgT (O31475; by sequence model)
- Chlorobaculum tepidum (strain ATCC 49652 / DSM 12025 / NBRC 103806 / TLS) (Chlorobium tepidum): CT1512 (Q8KCB2; experimental; PMID:12009411)
- Escherichia coli (strain K12): fpr (P28861; experimental; PMID:12234497, PMID:21306142, PMID:8449868)
- Homo sapiens (Human): FDXR (P22570; experimental; PMID:38425362)
- Metapseudomonas resinovorans (Pseudomonas resinovorans): carAd (Q8GI14; experimental; PMID:12450807)
- Mycobacterium tuberculosis (strain ATCC 25618 / H37Rv): fprA (P9WIQ3; experimental; PMID:12071965); fprB (P9WJI1)
- Pseudomonas aeruginosa (strain ATCC 15692 / DSM 22644 / CIP 104116 / JCM 14847 / LMG 12228 / 1C / PRS 101 / PAO1): fpr (Q9HYK7; experimental; PMID:17915950)
- Pseudomonas putida (Arthrobacter siderocapsulatus): ndoR (Q52126; experimental; PMID:2294092, PMID:7037744)
- Pyrococcus furiosus (strain ATCC 43587 / DSM 3638 / JCM 8422 / Vc1): sudB (Q8U194; experimental; PMID:7961401); sudA (Q8U195; experimental; PMID:7961401)
- Ralstonia sp: nagAa (O52378; experimental; PMID:11872705)
- Rhodobacter capsulatus (Rhodopseudomonas capsulata): fpr (Q9L6V3; experimental; PMID:14572660, PMID:24016470)
- Acholeplasma laidlawii (strain PG-8A): ACL_0467 (A9NFF6; by sequence model)
- Acidiphilium cryptum (strain JF-5): Acry_1452 (A5FYH8; by sequence model)
- Acidothermus cellulolyticus (strain ATCC 43068 / DSM 8971 / 11B): Acel_0866 (A0LT79; by sequence model)
- Acidovorax sp. (strain JS42): Ajs_1789 (A1W6V2; by sequence model)
- Albidiferax ferrireducens (strain ATCC BAA-621 / DSM 15236 / T118) (Rhodoferax ferrireducens): Rfer_2462 (Q21VM4; by sequence model)
- Anaplasma marginale (strain St. Maries): AM617 (Q5PAR7; by sequence model)
- Anaplasma phagocytophilum (strain HZ): APH_0734 (Q2GJY7; by sequence model)
- Bacillus anthracis: BA_5160 (Q81XS0; by sequence model); BA_0352 (Q81ZB7; by sequence model)
- Bacillus cereus (strain ATCC 10987 / NRS 248): BCE_5065 (Q72YF6; by sequence model); BCE_0452 (Q73EA6; by sequence model)
- Bacillus cereus (strain ATCC 14579 / DSM 31 / CCUG 7414 / JCM 2152 / NBRC 15305 / NCIMB 9373 / NCTC 2599 / NRRL B-3711): BC_4926 (Q816D9; by sequence model)
- Bacillus cereus (strain ZK / E33L): BCE33L4658 (Q632D6; by sequence model)
- Bacillus cytotoxicus (strain DSM 22905 / CIP 110041 / 391-98 / NVH 391-98): Bcer98_0331 (A7GKN4; by sequence model); Bcer98_3539 (A7GUD5; by sequence model)
- Bacillus licheniformis (strain ATCC 14580 / DSM 13 / JCM 2505 / CCUG 7422 / NBRC 12200 / NCIMB 9375 / NCTC 10341 / NRRL NRS-1264 / Gibson 46): BLi03393 (Q65FE0; by sequence model); BLi02810 (Q65GY3; by sequence model)
- Bacillus mycoides (strain KBAB4) (Bacillus weihenstephanensis): BcerKBAB4_4748 (A9VMZ3; by sequence model); BcerKBAB4_0332 (A9VRK8; by sequence model)
- Bacillus pumilus (strain SAFR-032): BPUM_0777 (A8FB45; by sequence model); BPUM_2873 (A8FH11; by sequence model)
- Bacillus thuringiensis (strain Al Hakam): BALH_0343 (A0R951; by sequence model); BALH_4465 (A0RKB9; by sequence model)
- Bacillus thuringiensis subsp. konkukian (strain 97-27): BT9727_4639 (Q6HBX6; by sequence model); BT9727_0321 (Q6HP49; by sequence model)
- Bacillus velezensis (strain DSM 23117 / BGSC 10A6 / LMG 26770 / FZB42) (Bacillus amyloliquefaciens subsp. plantarum): RBAM_003480 (A7Z171; by sequence model); RBAM_029160 (A7Z8C1; by sequence model)
- Beijerinckia indica subsp. indica (strain ATCC 9039 / DSM 1715 / NCIMB 8712): Bind_2345 (B2IHR5; by sequence model)
- Bos taurus (Bovine): FDXR (P08165; by similarity)
- Bradyrhizobium diazoefficiens (strain JCM 10833 / BCRC 13528 / IAM 13628 / NBRC 14792 / USDA 110): bll5883 (Q89HV6; by sequence model)
- Bradyrhizobium sp. (strain BTAi1 / ATCC BAA-1182): BBta_5550 (A5EMW5; by sequence model)
- Bradyrhizobium sp. (strain ORS 278): BRADO5079 (A4YXZ8; by sequence model)
- Buchnera aphidicola subsp. Acyrthosiphon pisum (strain APS) (Acyrthosiphon pisum symbiotic bacterium): fpr (P57641; by similarity)
- Buchnera aphidicola subsp. Baizongia pistaciae (strain Bp): fpr (Q89A28; by similarity)
- Buchnera aphidicola subsp. Schizaphis graminum (strain Sg): fpr (Q9Z615; by similarity)
- Burkholderia vietnamiensis (strain G4 / LMG 22486) (Burkholderia cepacia (strain R1808)): Bcep1808_6193 (A4JS50; by sequence model)
- Chlamydomonas reinhardtii (Chlamydomonas smithii): PETH (P53991)
- Chlorobaculum parvum (strain DSM 263 / NCIMB 8327) (Chlorobium vibrioforme subsp. thiosulfatophilum): Cpar_1603 (B3QPZ8; by sequence model)
- Chlorobium chlorochromatii (strain CaD3): Cag_0944 (Q3AS18; by sequence model)
- Chlorobium limicola (strain DSM 245 / NBRC 103803 / 6330): Clim_1719 (B3EEF0; by sequence model)
- Chlorobium luteolum (strain DSM 273 / BCRC 81028 / 2530) (Pelodictyon luteolum): Plut_1516 (Q3B2Q8; by sequence model)
- Chlorobium phaeobacteroides (strain BS1): Cphamn1_1733 (B3EKW5; by sequence model)
- Chlorobium phaeobacteroides (strain DSM 266 / SMG 266 / 2430): Cpha266_1905 (A1BHP4; by sequence model)
- Chlorobium phaeovibrioides (strain DSM 265 / 1930) (Prosthecochloris vibrioformis (strain DSM 265)): Cvib_1336 (A4SFT9; by sequence model)
- Chloroherpeton thalassium (strain ATCC 35110 / GB-78): Ctha_0950 (B3QXE1; by sequence model); Ctha_2529 (B3QXR3; by sequence model)
- Christiangramia forsetii (strain DSM 17595 / CGMCC 1.15422 / KT0803) (Gramella forsetii): GFO_0125 (A0LXL9; by sequence model); GFO_0330 (A0LY71; by sequence model)
- Colwellia psychrerythraea (strain 34H / ATCC BAA-681) (Vibrio psychroerythus): CPS_1923 (Q483W3; by sequence model)
- Cupriavidus metallidurans (strain ATCC 43123 / DSM 2839 / NBRC 102507 / CH34) (Ralstonia metallidurans): Rmet_2452 (Q1LKJ7; by sequence model); Rmet_1063 (Q1LPH7; by sequence model)
- Cupriavidus necator (strain ATCC 17699 / DSM 428 / KCTC 22496 / NCIMB 10442 / H16 / Stanier 337) (Ralstonia eutropha): H16_A2592 (Q0K8J6; by sequence model); H16_A1199 (Q0KCD1; by sequence model)
- Cupriavidus pinatubonensis (strain JMP 134 / LMG 1197) (Cupriavidus necator (strain JMP 134)): Reut_A2287 (Q46YY3; by sequence model); Reut_A1099 (Q473F6; by sequence model)
- Cupriavidus taiwanensis (strain DSM 17343 / BCRC 17206 / CCUG 44338 / CIP 107171 / LMG 19424 / R1) (Ralstonia taiwanensis (strain LMG 19424)): RALTA_A1176 (B3R4A7; by sequence model); RALTA_A2094 (B3R5L8; by sequence model)
- Cyanophora paradoxa: PETH (Q00598)
- Deinococcus geothermalis (strain DSM 11300 / CIP 105573 / AG-3a): Dgeo_1013 (Q1IZM1; by sequence model)
- Delftia acidovorans (strain DSM 14801 / SPH-1): Daci_4658 (A9C3H6; by sequence model)
- Ehrlichia canis (strain Jake): Ecaj_0391 (Q3YS71; by sequence model)
- Ehrlichia chaffeensis (strain ATCC CRL-10679 / Arkansas): ECH_0649 (Q2GGH5; by sequence model)
- Ehrlichia ruminantium (strain Gardel): ERGA_CDS_04100 (Q5FH31; by sequence model)
- Ehrlichia ruminantium (strain Welgevonden): Erum4020 (Q5HBC7; by sequence model)
- Ehrlichia sennetsu (strain ATCC VR-367 / Miyayama) (Neorickettsia sennetsu): NSE_0779 (Q2GCZ2; by sequence model)
- Enterococcus faecalis (strain ATCC 700802 / V583): EF_2899 (Q82ZZ8; by sequence model)
- Exiguobacterium artemiae (strain DSM 17290 / CCUG 55495 / CIP 109462 / JCM 13490 / 255-15) (Exiguobacterium sibiricum): Exig_2773 (B1YEQ1; by sequence model); Exig_2313 (B1YKW2; by sequence model)
- Flavobacterium johnsoniae (strain ATCC 17061 / DSM 2064 / JCM 8514 / BCRC 14874 / CCUG 350202 / NBRC 14942 / NCIMB 11054 / UW101) (Cytophaga johnsonae): Fjoh_1507 (A5FJT9; by sequence model)
- Flavobacterium psychrophilum (strain ATCC 49511 / DSM 21280 / CIP 103535 / JIP02/86): FP1670 (A6H064; by sequence model)
- Frankia alni (strain DSM 45986 / CECT 9034 / ACN14a): FRAAL1022 (Q0RRX8; by sequence model)
- Frankia casuarinae (strain DSM 45818 / CECT 9043 / HFP020203 / CcI3): Francci3_0530 (Q2JFM8; by sequence model)
- Geobacillus kaustophilus (strain HTA426): GK2954 (Q5KVP7; by sequence model)
- Geobacillus thermodenitrificans (strain NG80-2): GTNG_2905 (A4ISE6; by sequence model)
- Gluconacetobacter diazotrophicus (strain ATCC 49037 / DSM 5601 / CCUG 37298 / CIP 103539 / LMG 7603 / PAl5): GDI0711 (A9H9C9; by sequence model)
- Gluconobacter oxydans (strain 621H) (Gluconobacter suboxydans): GOX0631 (Q5FT88; by sequence model)
- Granulibacter bethesdensis (strain ATCC BAA-1260 / CGDNIH1): GbCGDNIH1_2006 (Q0BQJ9; by sequence model)
- Halalkalibacterium halodurans (strain ATCC BAA-125 / DSM 18197 / FERM 7344 / JCM 9153 / C-125) (Bacillus halodurans): BH3408 (Q9K7F3; by sequence model)
- Ignicoccus hospitalis (strain KIN4/I / DSM 18386 / JCM 14125): Igni_0617 (A8AA47; by sequence model)
- Imperata cylindrica (Cogon grass): (P84210)
- Lacticaseibacillus casei (strain BL23) (Lactobacillus casei): LCABL_08900 (B3WCB2; by sequence model)
- Lacticaseibacillus paracasei (strain ATCC 334 / BCRC 17002 / CCUG 31169 / CIP 107868 / KCTC 3260 / NRRL B-441) (Lactobacillus paracasei): LSEI_0826 (Q03AW0; by sequence model)
- Lactiplantibacillus plantarum (strain ATCC BAA-793 / NCIMB 8826 / WCFS1) (Lactobacillus plantarum): lp_2585 (Q88UC0; by sequence model)
- Lactobacillus acidophilus (strain ATCC 700396 / NCK56 / N2 / NCFM): LBA0439 (Q5FLU4; by sequence model)
- Lactobacillus delbrueckii subsp. bulgaricus (strain ATCC 11842 / DSM 20081 / BCRC 10696 / JCM 1002 / NBRC 13953 / NCIMB 11778 / NCTC 12712 / WDCM 00102 / Lb 14): Ldb1586 (Q1G967; by sequence model)
- Lactobacillus delbrueckii subsp. bulgaricus (strain ATCC BAA-365 / Lb-18): LBUL_1466 (Q049B3; by sequence model)
- Lactobacillus gasseri (strain ATCC 33323 / DSM 20243 / BCRC 14619 / CIP 102991 / JCM 1131 / KCTC 3163 / NCIMB 11718 / NCTC 13722 / AM63): LGAS_0447 (Q045M0; by sequence model)
- Lactobacillus helveticus (strain DPC 4571): lhv_0465 (A8YTT2; by sequence model)
- Lactobacillus johnsonii (strain CNCM I-12250 / La1 / NCC 533): LJ_0501 (Q74KS6; by sequence model)
- Lactococcus lactis subsp. cremoris (strain MG1363): llmg_0776 (A2RJC6; by sequence model)
- Lactococcus lactis subsp. cremoris (strain SK11): LACR_1811 (Q02XL9; by sequence model)
- Lactococcus lactis subsp. lactis (strain IL1403) (Streptococcus lactis): LL1647 (Q9CF34; by sequence model)
- Latilactobacillus sakei subsp. sakei (strain 23K) (Lactobacillus sakei subsp. sakei): LCA_0435 (Q38YJ1; by sequence model); LCA_0403 (Q38YM3; by sequence model)
- Leptothrix cholodnii (strain ATCC 51168 / LMG 8142 / SP-6) (Leptothrix discophora (strain SP-6)): Lcho_2791 (B1XWQ5; by sequence model)
- Leuconostoc citreum (strain KM20): LCK_00289 (B1MX70; by sequence model)
- Leuconostoc mesenteroides subsp. mesenteroides (strain ATCC 8293 / DSM 20343 / BCRC 11652 / CCM 1803 / JCM 6124 / NCDO 523 / NBRC 100496 / NCIMB 8023 / NCTC 12954 / NRRL B-1118 / 37Y): LEUM_0297 (Q03ZE9; by sequence model)
- Levilactobacillus brevis (strain ATCC 367 / BCRC 12310 / CIP 105137 / JCM 1170 / LMG 11437 / NCIMB 947 / NCTC 947) (Lactobacillus brevis): LVIS_1813 (Q03PJ4; by sequence model)
- Ligilactobacillus salivarius (strain UCC118) (Lactobacillus salivarius): LSL_0439 (Q1WUT6; by sequence model)
- Limosilactobacillus fermentum (strain NBRC 3956 / LMG 18251) (Lactobacillus fermentum): LAF_1703 (B2GEF7; by sequence model)
- Limosilactobacillus reuteri (strain DSM 20016) (Lactobacillus reuteri): Lreu_1657 (A5VM22; by sequence model)
- Limosilactobacillus reuteri subsp. reuteri (strain JCM 1112) (Lactobacillus reuteri): LAR_1546 (B2G9D0; by sequence model)
- Listeria innocua serovar 6a (strain ATCC BAA-680 / CLIP 11262): lin2489 (Q928P3; by sequence model); lin2075 (Q92A47; by sequence model)
- Listeria monocytogenes serotype 4b (strain F2365): LMOf2365_2364 (Q71X35; by sequence model); LMOf2365_1991 (Q71Y53; by sequence model)
- Listeria monocytogenes serovar 1/2a (strain ATCC BAA-679 / EGD-e): lmo2390 (Q8Y4P5; by sequence model); lmo1961 (Q8Y5U4; by sequence model)
- Listeria welshimeri serovar 6b (strain ATCC 35897 / DSM 20650 / CCUG 15529 / CIP 8149 / NCTC 11857 / SLCC 5334 / V8): lwe1987 (A0AK73; by sequence model); lwe2338 (A0AL74; by sequence model)
- Lysinibacillus sphaericus (strain C3-41): Bsph_2322 (B1HW35; by sequence model); Bsph_0789 (B1HZ05; by sequence model); Bsph_0993 (B1I067; by sequence model)
- Malacoplasma penetrans (strain HF-2) (Mycoplasma penetrans): MYPE1390 (Q8EWR4; by sequence model)
- Mesembryanthemum crystallinum (Common ice plant) (Cryophytum crystallinum): PETH (P41343)
- Mesorhizobium japonicum (strain LMG 29417 / CECT 9101 / MAFF 303099) (Mesorhizobium loti (strain MAFF 303099)): mll0792 (Q98M06; by sequence model)
- Metallosphaera sedula (strain ATCC 51363 / DSM 5348 / JCM 9185 / NBRC 15509 / TH2): Msed_0743 (A4YER6; by sequence model)
- Methylibium petroleiphilum (strain ATCC BAA-1232 / LMG 22953 / PM1): Mpe_A1496 (A2SFW9; by sequence model)
- Mus musculus (Mouse): Fdxr (Q61578; by similarity)
- Mycobacterium bovis (strain ATCC BAA-935 / AF2122/97): fprB (P65529)
- Mycobacterium leprae (strain TN): fprA (O32886); fprB (O33064)
- Mycobacterium tuberculosis (strain CDC 1551 / Oshkosh): fprA (P9WIQ2); fprB (P9WJI0)
- Mycoplasmoides gallisepticum (strain R(low / passage 15 / clone 2)) (Mycoplasma gallisepticum): MYCGA3300 (Q7NBE9; by sequence model)
- Nicotiana tabacum (Common tobacco): (O04397); PETH (O04977)
- Nitrobacter hamburgensis (strain DSM 10229 / NCIMB 13809 / X14): Nham_1321 (Q1QNQ1; by sequence model)
- Nitrobacter winogradskyi (strain ATCC 25391 / DSM 10237 / CIP 104748 / NCIMB 11846 / Nb-255): Nwi_1089 (Q3STP0; by sequence model)
- Nocardioides sp. (strain ATCC BAA-499 / JS614): Noca_2816 (A1SKI3; by sequence model)
- Nostoc sp. (strain ATCC 29151 / PCC 7119) (Anabaena sp.): petH (P21890)
- Nostoc sp. (strain PCC 7120 / SAG 25.82 / UTEX 2576): petH (P58558)
- Oceanobacillus iheyensis (strain DSM 14371 / CIP 107618 / JCM 11309 / KCTC 3954 / HTE831): OB2351 (Q8ENX4; by sequence model); OB0186 (Q8ETS1; by sequence model)
- Oenococcus oeni (strain ATCC BAA-331 / PSU-1): OEOE_0163 (Q04HB6; by sequence model)
- Orientia tsutsugamushi (strain Boryong) (Rickettsia tsutsugamushi): OTBS_1841 (A5CF57; by sequence model)
- Orientia tsutsugamushi (strain Ikeda) (Rickettsia tsutsugamushi): OTT_1322 (B3CTT3; by sequence model)
- Oryza sativa subsp. indica (Rice): OsI_05475 (A2WZT1; by similarity); OsI_21320 (A2Y8E0; by similarity)
- Oryza sativa subsp. japonica (Rice): Os07g0147900 (O23877); LFNR1 (P41344; by similarity); Os03g0784700 (P41345); LFNR2 (Q6ZFJ3; by similarity)
- Paraburkholderia phymatum (strain DSM 17167 / CIP 108236 / LMG 21445 / STM815) (Burkholderia phymatum): Bphy_3740 (B2JN27; by sequence model)
- Paraburkholderia phytofirmans (strain DSM 17436 / LMG 22146 / PsJN) (Burkholderia phytofirmans): Bphyt_2243 (B2T4Y1; by sequence model)
- Paraburkholderia xenovorans (strain LB400): Bxeno_A2404 (Q13Y97; by sequence model)
- Paracidovorax citrulli (strain AAC00-1) (Acidovorax citrulli): Aave_3058 (A1TRN6; by sequence model)
- Paramagnetospirillum magneticum (strain ATCC 700264 / AMB-1) (Magnetospirillum magneticum): amb3892 (Q2W0C9; by sequence model)
- Parvibaculum lavamentivorans (strain DS-1 / DSM 13023 / NCIMB 13966): Plav_2522 (A7HW48; by sequence model)
- Pediococcus pentosaceus (strain ATCC 25745 / CCUG 21536 / LMG 10740 / 183-1w): PEPE_0366 (Q03H60; by sequence model)
- Pelagibacter ubique (strain HTCC1062): SAR11_0627 (Q4FMZ1; by sequence model)
- Pelodictyon phaeoclathratiforme (strain DSM 5477 / BU-1): Ppha_1024 (B4SFQ3; by sequence model)
- Picosynechococcus sp. (strain ATCC 27264 / PCC 7002 / PR-6) (Agmenellum quadruplicatum): petH (P31973)
- Picrophilus torridus (strain ATCC 700027 / DSM 9790 / JCM 10055 / NBRC 100828 / KAW 2/3): PTO0431 (Q6L1Y6; by sequence model)
- Pisum sativum (Garden pea) (Lathyrus oleraceus): PETH (P10933); (Q41014)
- Plasmodium falciparum (isolate 3D7): FNR (C6KT68; curator inference; PMID:16289098, PMID:17251200, PMID:17258767, PMID:19736991)
- Polaromonas naphthalenivorans (strain CJ2): Pnap_2433 (A1VQ12; by sequence model)
- Polaromonas sp. (strain JS666 / ATCC BAA-500): Bpro_2333 (Q12B36; by sequence model)
- Polynucleobacter asymbioticus (strain DSM 18221 / CIP 109841 / QLW-P1DMWA-1) (Polynucleobacter necessarius subsp. asymbioticus): Pnuc_0382 (A4SVT8; by sequence model)
- Populus euphratica (Euphrates poplar): PETH (P84981)
- Prosthecochloris aestuarii (strain DSM 271 / SK 413): Paes_1610 (B4S9F8; by sequence model)
- Ralstonia nicotianae (strain ATCC BAA-1114 / GMI1000) (Ralstonia solanacearum): RSc1139 (Q8Y0A5; by sequence model)
- Ralstonia pickettii (strain 12J): Rpic_0981 (B2U9D2; by sequence model)
- Rattus norvegicus (Rat): Fdxr (P56522; by similarity)
- Rhodopseudomonas palustris (strain ATCC BAA-98 / CGA009): RPA3954 (Q6N2U4; by sequence model)
- Rhodopseudomonas palustris (strain BisA53): RPE_1478 (Q07RK6; by sequence model)
- Rhodopseudomonas palustris (strain BisB18): RPC_1458 (Q219B6; by sequence model)
- Rhodopseudomonas palustris (strain BisB5): RPD_1645 (Q13AK7; by sequence model)
- Rhodopseudomonas palustris (strain HaA2): RPB_3841 (Q2ITC6; by sequence model)
- Rhodopseudomonas palustris (strain TIE-1): Rpal_4475 (B3QJ15; by sequence model)
- Rhodospirillum rubrum (strain ATCC 11170 / ATH 1.1.1 / DSM 467 / LMG 4362 / NCIMB 8255 / S1): Rru_A3439 (Q2RNR2; by sequence model)
- Rickettsia akari (strain Hartford): A1C_03465 (A8GNK2; by sequence model)
- Rickettsia bellii (strain OSU 85-389): A1I_03745 (A8GW75; by sequence model)
- Rickettsia bellii (strain RML369-C): RBE_0982 (Q1RHV1; by sequence model)
- Rickettsia canadensis (strain McKiel): A1E_02985 (A8EYV4; by sequence model)
- Rickettsia conorii (strain ATCC VR-613 / Malish 7): RC0637 (Q92HY3; by sequence model)
- Rickettsia felis (strain ATCC VR-1525 / URRWXCal2) (Rickettsia azadi): RF_0700 (Q4ULM2; by sequence model)
- Rickettsia massiliae (strain Mtu5): RMA_0647 (A8F1N2; by sequence model)
- Rickettsia prowazekii (strain Madrid E): RP514 (Q9ZD33; by sequence model)
- Rickettsia rickettsii (strain Iowa): RrIowa_0762 (B0BXN8; by sequence model)
- Rickettsia rickettsii (strain Sheila Smith): A1G_03605 (A8GS72; by sequence model)
- Rickettsia typhi (strain ATCC VR-144 / Wilmington): RT0500 (Q68WM0; by sequence model)
- Saccharolobus solfataricus (strain ATCC 35092 / DSM 1617 / JCM 11322 / P2) (Sulfolobus solfataricus): SSO2222 (Q97WJ5; by sequence model)
- Saccharopolyspora erythraea (strain ATCC 11635 / DSM 40517 / JCM 4748 / NBRC 13426 / NCIMB 8594 / NRRL 2338): SACE_0932 (A4F891; by sequence model)
- Salinispora arenicola (strain CNS-205): Sare_0817 (A8M2W8; by sequence model)
- Salinispora tropica (strain ATCC BAA-916 / DSM 44818 / JCM 13857 / NBRC 105044 / CNB-440): Strop_0871 (A4X398; by sequence model)
- Shigella flexneri: fpr (P28901; by similarity)
- Shouchella clausii (strain KSM-K16) (Alkalihalobacillus clausii): ABC0094 (Q5WAF1; by sequence model); ABC2925 (Q5WDV1; by sequence model)
- Sphingomonas sp: fdr (D5IGG6)
- Spinacia oleracea (Spinach): PETH (P00455)
- Spirulina sp: petH (P00454)
- Staphylococcus aureus (strain COL): SACOL2369 (Q5HDI3; by sequence model)
- Staphylococcus aureus (strain JH1): SaurJH1_2442 (A6U499; by sequence model)
- Staphylococcus aureus (strain JH9): SaurJH9_2396 (A5IVF3; by sequence model)
- Staphylococcus aureus (strain MRSA252): SAR2461 (Q6GE59; by sequence model)
- Staphylococcus aureus (strain MSSA476): SAS2264 (Q6G6U7; by sequence model)
- Staphylococcus aureus (strain MW2): MW2294 (Q8NV36; by sequence model)
- Staphylococcus aureus (strain Mu3 / ATCC 700698): SAHV_2356 (A7X5Z9; by sequence model)
- Staphylococcus aureus (strain Mu50 / ATCC 700699): SAV2372 (Q99RQ5; by sequence model)
- Staphylococcus aureus (strain N315): SA2162 (Q7A3W1; by sequence model)
- Staphylococcus aureus (strain NCTC 8325 / PS 47): SAOUHSC_02654 (Q2FVP8; by sequence model)
- Staphylococcus aureus (strain Newman): NWMN_2274 (A6QJL4; by sequence model)
- Staphylococcus aureus (strain USA300 / TCH1516): USA300HOU_2355 (A8Z563; by sequence model)
- Staphylococcus aureus (strain USA300): SAUSA300_2319 (Q2FEC4; by sequence model)
- Staphylococcus aureus (strain bovine RF122 / ET3-1): SAB2252c (Q2YZ12; by sequence model)
- Staphylococcus haemolyticus (strain JCSC1435): SH0681 (Q4L8N5; by sequence model)
- Staphylococcus saprophyticus subsp. saprophyticus (strain ATCC 15305 / DSM 20229 / NCIMB 8711 / NCTC 7292 / S-41): SSP0530 (Q49ZU9; by sequence model)
- Streptococcus agalactiae serotype III (strain NEM316): gbs1423 (Q8E4H8; by sequence model)
- Streptococcus agalactiae serotype Ia (strain ATCC 27591 / A909 / CDC SS700): SAK_1384 (Q3K0F9; by sequence model)
- Streptococcus agalactiae serotype V (strain ATCC BAA-611 / 2603 V/R): SAG1353 (Q8DYW9; by sequence model)
- Streptococcus equi subsp. zooepidemicus (strain MGCS10565): Sez_1109 (B4U394; by sequence model)
- Streptococcus gordonii (strain Challis / ATCC 35105 / BCRC 15272 / CH1 / DL1 / V288): SGO_1284 (A8AXQ6; by sequence model)
- Streptococcus mutans serotype c (strain ATCC 700610 / UA159): SMU_869 (Q8DUN5; by sequence model)
- Streptococcus pneumoniae (strain ATCC BAA-255 / R6): spr1421 (Q8DP13; by sequence model)
- Streptococcus pneumoniae (strain CGSP14): SPCG_1548 (B2IR81; by sequence model)
- Streptococcus pneumoniae (strain Hungary19A-6): SPH_1677 (B1ICY3; by sequence model)
- Streptococcus pneumoniae serotype 19F (strain G54): SPG_1489 (B5E6K6; by sequence model)
- Streptococcus pneumoniae serotype 2 (strain D39 / NCTC 7466): SPD_1393 (Q04JI5; by sequence model)
- Streptococcus pneumoniae serotype 4 (strain ATCC BAA-334 / TIGR4): SP_1563 (Q97PP0; by sequence model)
- Streptococcus pyogenes serotype M1: SPy_0850 (Q9A0B5; by sequence model)
- Streptococcus pyogenes serotype M12 (strain MGAS2096): MGAS2096_Spy0727 (Q1JCC9; by sequence model)
- Streptococcus pyogenes serotype M12 (strain MGAS9429): MGAS9429_Spy0712 (Q1JMB2; by sequence model)
- Streptococcus pyogenes serotype M18 (strain MGAS8232): spyM18_0909 (Q8P1F2; by sequence model)
- Streptococcus pyogenes serotype M2 (strain MGAS10270): MGAS10270_Spy0716 (Q1JHF5; by sequence model)
- Streptococcus pyogenes serotype M28 (strain MGAS6180): M28_Spy0638 (Q48U54; by sequence model)
- Streptococcus pyogenes serotype M3 (strain ATCC BAA-595 / MGAS315): SpyM3_0575 (P0DB06; by sequence model)
- Streptococcus pyogenes serotype M3 (strain SSI-1): SPs1279 (P0DB07; by sequence model)
- Streptococcus pyogenes serotype M4 (strain MGAS10750): MGAS10750_Spy0748 (Q1J776; by sequence model)
- Streptococcus pyogenes serotype M49 (strain NZ131): Spy49_0668 (B5XKX5; by sequence model)
- Streptococcus pyogenes serotype M5 (strain Manfredo): SpyM51151 (A2RF47; by sequence model)
- Streptococcus pyogenes serotype M6 (strain ATCC BAA-946 / MGAS10394): M6_Spy0676 (Q5XCQ2; by sequence model)
- Streptococcus sanguinis (strain SK36): SSA_0813 (A3CM39; by sequence model)
- Streptococcus suis (strain 05ZYH33): SSU05_1986 (A4VXW3; by sequence model)
- Streptococcus suis (strain 98HAH33): SSU98_1991 (A4W460)
- Streptococcus thermophilus (strain ATCC BAA-250 / LMG 18311): stu1417 (Q5M3J6; by sequence model)
- Streptococcus thermophilus (strain ATCC BAA-491 / LMD-9): STER_1382 (Q03JS2; by sequence model)
- Streptococcus thermophilus (strain CNRZ 1066): str1417 (Q5LYY3; by sequence model)
- Sulfolobus acidocaldarius (strain ATCC 33909 / DSM 639 / JCM 8929 / NBRC 15157 / NCIMB 11770): Saci_2144 (Q4J6Z4; by sequence model); Saci_0029 (Q4JCM0; by sequence model)
- Sulfurisphaera tokodaii (strain DSM 16993 / JCM 10545 / NBRC 100140 / 7) (Sulfolobus tokodaii): STK_21330 (Q96YN9; by sequence model)
- Symbiobacterium thermophilum (strain DSM 24528 / JCM 14929 / IAM 14863 / T): STH965 (Q67QU3; by sequence model)
- Synechocystis sp. (strain ATCC 27184 / PCC 6803 / Kazusa): petH (Q55318)
- Thermosynechococcus vestitus (strain NIES-2133 / IAM M-273 / BP-1): petH (Q93RE3)
- Thermus thermophilus (strain ATCC 27634 / DSM 579 / HB8): TTHA0465 (Q5SL28)
- Thermus thermophilus (strain ATCC BAA-163 / DSM 7039 / HB27): TT_C0096 (Q72LG3; by sequence model)
- Trichormus variabilis (strain ATCC 29413 / PCC 7937) (Anabaena variabilis): petH (Q44549)
- Verminephrobacter eiseniae (strain EF01-2): Veis_4316 (A1WQW2; by sequence model)
- Vicia faba (Broad bean) (Faba vulgaris): PETH (P41346)
- Wolbachia pipientis subsp. Culex pipiens (strain wPip): WP1010 (B3CMJ8; by sequence model)
- Wolbachia pipientis wMel: WD_0982 (Q73GH2; by sequence model)
- Wolbachia sp. subsp. Brugia malayi (strain TRS): Wbm0685 (Q5GRV1; by sequence model)

Literature: PMID:11872705, PMID:2294092

Enzyme classification: EC 1.18.1.2, ferredoxin--NADP(+) reductase; EC 1.18.1.7, ferredoxin--NAD(P)(+) reductase (naphthalene dioxygenase ferredoxin-specific)
Gene Ontology function: GO:0004324 ferredoxin-NADP+ reductase activity
Cross-references: MetaCyc RXN-14040; MetaCyc 1.18.1.2-RXN; KEGG R01195
Rhea entry RHEA:20125.
